Regulon: YhgD regulon
Species: Geobacillus kaustophilus HTA426
Database: RegPrecise 3
Regulator family: TetR
Regulator locus tag: GK0664
Regulog: YhgD - Bacillales
Regulator type: Transcription factor
Size: 3 genes in 3 operons
Method: comparative genomics reconstruction; positions are relative to the first gene's start codon

Regulated operons:
Operon yhgD
  Site: TGACCAAATTGTTCATTTAGTCA at -41 (score 6.5)
  yhgD (GK0664): Transcriptional regulator, TetR family
Operon yhgE
  Site: TGACCATACGGACAATTTGGTCA at 11 (score 6.1)
  yhgE (GK0665): Predicted membrane protein
Operon yhgE
  Sites: TGACCGAAACGTCCATTTGGTCA at -272 (score 6.2); TGACTAAATGGACAAATCGGTCA at -49 (score 6.4)
  yhgE (GK0328): Predicted membrane protein
